# palmitoyl-[glycerolipid] 7-desaturase
KEGG ortholog K20416
Symbol: FAD5
EC: 1.14.19.42

## Functional classification
KEGG Orthology (KO) > Not Included in Pathway or Brite > Unclassified: metabolism > Enzymes with EC numbers
Enzymes > 1. Oxidoreductases > 1.14  Acting on paired donors, with incorporation or reduction of molecular oxygen > 1.14.19  With oxidation of a pair of donors resulting in the reduction of O2 to two molecules of water > 1.14.19.42  palmitoyl-[glycerolipid] 7-desaturase

## Genes in model organisms
Arabidopsis thaliana (thale cress): FAD5

## References
Heilmann I et al. Identification of the Arabidopsis palmitoyl-monogalactosyldiacylglycerol delta7-desaturase gene FAD5, and effects of plastidial retargeting of Arabidopsis desaturases on the fad5 mutant phenotype. Plant Physiol 136:4237-45 (2004) doi:10.1104/pp.104.052951
